RRT2 (SGD:S000000450)
Organism: Saccharomyces cerevisiae S288C
Type: Gene Ontology causal activity model

Annotated activities:
- RRT2 has diphthine methylesterase activity [PMID 24739148]
- RRT2 acts in protein histidyl modification to diphthamide [PMID 22188241]
- RRT2 acts in endocytic recycling [PMID 21880895]
Other statements:
- RRT2 (located in cytoplasm) [PMID 21880895]
- RRT2 (located in endosome) [PMID 21880895]